PI3K/AKT/mTOR pathway and interaction with PTEN and TSC1/TSC2
Somatic Overgrowth Disorders of the PI3K/AKT/mTOR Pathway & Therapeutic Strategies. Kim M. Keppler-Noreuil, et al. Am J Med Genet C Semin Med Genet. ;172(4):402-421. PMC5592089, Figure 1

Diagram of the PI3K/AKT/mTOR pathway and interaction with PTEN and TSC1/TSC2. Potential sites of action of inhibitors are shown. PI3K converts PIP2 into PIP3, which interacts with AKT at the cellular membrane where it is phosphorylated and activated. PTEN is a negative regulator of PI3K, which dephosphorylates PIP3. AKT serves a range of cellular functions with effects on metabolism and cell survival, and through indirect activation of mTOR controls cell proliferation, protein translation, and autophagy. mTOR exists as two multi-protein complexes, mTORC1 and mTORC2. mTORC2 lies upstream of and activates AKT, whereas mTORC1 lies downstream from AKT and is activated via AKT-mediated inhibition of tuberous sclerosis complex 1 and 2 (TSC1 and2) and proline-rich Akt substrate 40 (PRAS40). The PI3K/AKT/mTOR signaling pathway exhibits cross-talk with the RAS/MAPK pathway.Abbreviations: BAD, Bcl-2 associated agonist of cell death; EGFR. Epidermal growth factor receptor; FOXO, forkhead box protein O1; IGFR, insulin-like growth factor receptor; GSK3b,glycogen synthase kinase-3; mTOR, mechanistic target of rapamycin; mTORC, mTOR complex; PDGFR, platelet-derived growth factor receptor; PDK1, protein serine/threonine kinase-3′-phosphoinositide-dependent kinase 1; PI3K, phosphoinositide 3-kinase; PIP2, phosphatidylinositol 4,5-bisphosphate; PIP3, phosphatidylinositol (3,4,5)-triphosphate; PTEN, phosphatase and tensin homolog; RTK, receptor tyrosine kinase; TSC, tuberous sclerosis complex; TTF1, Thyroid transcription factor 1; SGK1, serum and glucocorticoid regulated kinase 1; VEGFR, vascular endothelial growth factor receptor; 4EBP1, 4E binding protein 1.

Text mining of the figure suggests these Homo sapiens genes: EGFR, PTEN, MTOR, GRB2, IRS1, PDK1, BAD, TSC1, TTF1, RHEB
